A KEGG ortholog group

Functional classification:
KEGG Orthology (KO) > Not Included in Pathway or Brite > Unclassified: genetic information processing > Viral proteins

Name of this ortholog: Mycobacterium phage exonuclease
KEGG ortholog K27731
